Pathway: CTP biosynthesis via de novo pathway
Organism: Brucella abortus biovar 1 (strain 9-941)

Class: Pyrimidine metabolism

Sub-pathway: UDP from UMP (UMPK route)
Step 1 of 1: Uridylate kinase, gene pyrH (BruAb1_1166), UniProt Q57CX9, EC 2.7.4.22
  UMP + ATP = UDP + ADP [RHEA:24400]
  Regulation: Allosterically activated by GTP. Inhibited by UTP.
  Location: Cytoplasm
  Function: Catalyzes the reversible phosphorylation of UMP to UDP.
  Evidence for the pathway: by sequence model

Sub-pathway: CTP from UDP
Step 2 of 2: CTP synthase, gene pyrG (BruAb1_1140), UniProt Q57D05, EC 6.3.4.2
  UTP + L-glutamine + ATP + H2O = CTP + L-glutamate + ADP + phosphate + 2 H(+) [RHEA:26426]
  L-glutamine + H2O = L-glutamate + NH4(+) [RHEA:15889]
  UTP + NH4(+) + ATP = CTP + ADP + phosphate + 2 H(+) [RHEA:16597]
  Regulation: Allosterically activated by GTP, when glutamine is the substrate; GTP has no effect on the reaction when ammonia is the substrate. The allosteric effector GTP functions by stabilizing the protein conformation that binds the tetrahedral intermediate(s) formed during glutamine hydrolysis. Inhibited by the product CTP, via allosteric rather than competitive inhibition.
  Evidence for the pathway: by sequence model
